Ortholog: 2-(R)-hydroxypropyl-CoM dehydrogenase
KEGG ortholog K26078
Symbol: xecD
EC: 1.1.1.268

Functional classification
- KEGG Orthology (KO) > Not Included in Pathway or Brite > Unclassified: metabolism > Enzymes with EC numbers
- Enzymes > 1. Oxidoreductases > 1.1  Acting on the CH-OH group of donors > 1.1.1  With NAD+ or NADP+ as acceptor > 1.1.1.268  2-(R)-hydroxypropyl-CoM dehydrogenase

Cross-references
- COG: COG1028
- GO: 0050574

References
- Swaving J et al. Complementation of Xanthobacter Py2 mutants defective in epoxyalkane degradation, and expression and nucleotide sequence of the complementing DNA fragment. Microbiology 141 ( Pt 2):477-84 (1995) PMID:7704278
- Sliwa DA et al. Molecular basis for enantioselectivity in the (R)- and (S)-hydroxypropylthioethanesulfonate dehydrogenases, a unique pair of stereoselective short-chain dehydrogenases/reductases involved in aliphatic epoxide carboxylation. Biochemistry 49:3487-98 (2010) doi:10.1021/bi100294m
